Riboflavin metabolism in Methanosarcina acetivorans C2A
Subsystem of OptFlux repository model iVS941, a genome-scale metabolic model of Methanosarcina acetivorans C2A. It holds 2 reactions and 2 genes.
The model file names no subsystems; reactions are grouped by the subsystem or pathway that their identifiers have in BiGG, VMH, KEGG or MetaCyc, so a group may be only a fragment of its pathway.

1. 2 5 diamino 6 ribosylamino 4 3H pyrimidinone 5 phosphate reductase nadph
   2 5 Diamino 6 hydroxy 4 5 phosphoribosylamino pyrimidine + H + Nicotinamide adenine dinucleotide phosphate reduced => 2 5 diamino 6 ribitylamino 4 3H pyrimidinone 5 phosphate + Nicotinamide adenine dinucleotide phosphate  (cytosol)
   Genes: MA_RS21355 [MA4092] and MA_RS02305 [MA0440]

2. 2 5 diamino 6 ribitylamino 4 3H pyrimidinone 5 phosphate deaminase
   2 5 diamino 6 ribitylamino 4 3H pyrimidinone 5 phosphate + H + H2O => 5 Amino 6 5 phosphoribitylamino uracil + Ammonium  (cytosol)
   Genes: MA_RS21355 [MA4092] and MA_RS02305 [MA0440]